MNXR167820: reaction in the MetaNetX namespace

Reaction: 1-hexadecanoyl-sn-glycero-3-phosphocholine (MNXM1107742) + 5-oxopentanoate (MNXM1410) + H(+) (MNXM1) = 1-hexadecanoyl-2-(5-oxopentanoyl)-sn-glycero-3-phosphocholine (MNXM32945) + H2O (WATER)
Mass and charge balanced.
Compounds:
- 1-hexadecanoyl-sn-glycero-3-phosphocholine (MNXM1107742; chebi:72998), C24H50NO7P, charge 0, SMILES CCCCCCCCCCCCCCCC(=O)OC[C@@H](O)COP(=O)([O-])OCC[N+](C)(C)C
- 5-oxopentanoate (MNXM1410; chebi:16120), C5H7O3, charge -1, SMILES O=CCCCC(=O)[O-]
- H(+) (MNXM1; mnx:PROTON), H, charge 1, SMILES [H+]
- 1-hexadecanoyl-2-(5-oxopentanoyl)-sn-glycero-3-phosphocholine (MNXM32945; chebi:77890), C29H56NO9P, charge 0, SMILES CCCCCCCCCCCCCCCC(=O)OC[C@H](COP(=O)([O-])OCC[N+](C)(C)C)OC(=O)CCCC=O
- H2O (WATER; mnx:WATER), H2O, charge 0, SMILES [H]O[H]

The same reaction in each source database:
- Rhea 40483: 1-hexadecanoyl-2-(5-oxopentanoyl)-sn-glycero-3-phosphocholine + H2O = 5-oxopentanoate + 1-hexadecanoyl-sn-glycero-3-phosphocholine + H(+)
